Organism: Homo sapiens
Type: enzyme
Location: Cytoplasmic
General function: Involved in ubiquitin thiolesterase activity
Specific function: Ubiquitin C-terminal thioester + H(2)O = ubiquitin + a thiol
Domains: UCH (PF00443), DUF1055 (PF06337)

Associated metabolites
Water

Gene Ontology
Function: ubiquitin thiolesterase activity; thiolester hydrolase activity; hydrolase activity; catalytic activity; hydrolase activity, acting on ester bonds
Process: metabolic process; catabolic process; macromolecule catabolic process; cellular macromolecule catabolic process; modification-dependent macromolecule catabolic process; modification-dependent protein catabolic process; ubiquitin-dependent protein catabolic process

References
PMID 15489334

Protein: Ubiquitin carboxyl-terminal hydrolase (gene USP4, UniProt Q08AK7, HMDBP10122, locus 3p21.3)